TNFRSF13B: pathway-derived functional interactions
Reactome functional interaction network. Organism: Homo sapiens.

TNFRSF13B is functionally linked, without direction, to [predicted, same complex] TRAF6.
TNFRSF13B is functionally linked, without direction, to [same complex, shared input] SDC2, SDC4, TNFSF13, TNFSF13B.
TNFRSF13B is functionally linked, without direction, to [same complex] TRAF2.